# beta-ketoacyl-[acyl-carrier-protein] synthase II (3-oxoacyl-[acyl-carrier-protein] synthase 2, fabF, UniProt P0AAI5)

Organism: Escherichia coli K-12
EC: 2.3.1.179

## Function
Involved in transferase activity, transferring acyl groups other than amino-acyl groups. Catalyzes the condensation reaction of fatty acid synthesis by the addition to an acyl acceptor of two carbons from malonyl-ACP. Has a preference for short chain acid substrates and may function to supply the octanoic substrates for lipoic acid biosynthesis.

## Reactions catalysed
a malonyl-[acp] + a malonyl-[acp] methyl ester => Carbon dioxide + [ACP] + 3-Ketoglutaryl-[acp] methyl ester 
a malonyl-[acp] + Glutaryl-[acp] methyl ester  => a holo-[acyl-carrier protein] + Carbon dioxide + 3-Ketopimeloyl-[acp] methyl ester